Organism: Homo sapiens
Source: CORUM
Cell line: HEK293F cells
Purification: cross-linking study; pull down
Reference: PMID 29162697

Subunits (8):
- MAPRE3 (microtubule associated protein RP/EB family member 3): Microtubule-associated protein RP/EB family member 3
- PRKACA (protein kinase cAMP-activated catalytic subunit alpha): cAMP-dependent protein kinase catalytic subunit alpha
- PRKAR2A (protein kinase cAMP-dependent type II regulatory subunit alpha): cAMP-dependent protein kinase type II-alpha regulatory subunit
- AKAP9 (A-kinase anchoring protein 9): A-kinase anchor protein 9
- MAPRE1 (microtubule associated protein RP/EB family member 1): Microtubule-associated protein RP/EB family member 1
- PRKAR2B (protein kinase cAMP-dependent type II regulatory subunit beta): cAMP-dependent protein kinase type II-beta regulatory subunit
- PDE4DIP (phosphodiesterase 4D interacting protein): Myomegalin
- CDK5RAP2 (CDK5 regulatory subunit associated protein 2): CDK5 regulatory subunit-associated protein 2

Complex: SMYLE 1 complex
This macromolecular complex is localized at the centrosome and may define its function in microtubule assembly, directed cell motility, and orientation of cell division (PMID:29162697). SMYLE (Q5VU43-13) is a splice variant of PDE4DIP.
Synonyms: AKAP9-CDK5RAP2-EB1-EB3-PKAcalpha-PKAr2alpha-PKAr2beta-SMYLE complex
Functions: regulation of microtubule nucleation
